cis-4,5-Dihydroxy-4,5-dihydropyrene (cpd19515) in ModelSEED biochemistry

formula C16H12O2, charge 0, mass 236.0; SMILES O[C@@H]1c2cccc3ccc4cccc(c4c23)[C@@H]1O; InChIKey NIUGQCSXPHANNG-IYBDPMFKSA-N

Synonyms: cis-4,5-Dihydro-4,5-pyrenediol

KEGG C18249

Formed in:
- O2 + 2 H+ + Pyrene => cis-4,5-Dihydroxy-4,5-dihydropyrene (rxn16023, EC 1.14.-.-)
Consumed in:
- NAD + cis-4,5-Dihydroxy-4,5-dihydropyrene => NADH + H+ + 4,5-Dihydroxypyrene (rxn16024, EC 1.3.1.29)